Organism: Homo sapiens

Regulation collected from pathway and interaction resources:
HIF1A (Hypoxia-inducible factor 1-alpha) regulates transcription of [this gene product] [HTRIdb; PMID 19828020]
Binding partners, no direction known: KASH5 [HuRI, IntAct; PMID 25416956, 32296183]

Intercellular roles and location: intracellular, transmembrane, transmembrane predicted

Target: CYBC1
Identifier: Q9BQA9
Protein name: Cytochrome b-245 chaperone 1